Pathway figure: Wnt signaling pathways at the plasma membrane
Paper: Regulation of Wnt Signaling Pathways at the Plasma Membrane and Their Misregulation in Cancer. Yagmur Azbazdar, et al. Front Cell Dev Biol. 2021;9:631623. PMC7873896, F2
Text mining of the figure suggests these Homo sapiens genes: LRP6, LRP5, CDH1, RNF43, LGR5, CTNNB1, CDK14, GSK3B, APC, RYK, ANKRD6

Caption: The Wnt signaling pathways at the plasma membrane. Canonical Wnt signaling pathway: In the Wnt OFF state, defined by the absence of canonical Wnt ligand, β-catenin is phosphorylated by the destruction complex that is comprised of glycogen synthase kinase 3β (GSK3β) and casein kinase 1α (CK1α), Axin and dishevelled (DVL) and Adenomatous Polyposis Coli (APC). Ring finger protein 43 (RNF43) also inhibits the pathway by binding the Fz receptor via DVL. In the Wnt ON state, canonical Wnt ligand binds to the Frizzled (Fz) receptor and the low-density lipoprotein receptor-related protein 5/6 (LRP5/6) co-receptor. This interaction recruits DVL and AXIN to the Wnt-receptor complex and leads to disassembly of the destruction complex, causing stabilization of β-catenin in the cytosol. Binding of R-spondin to leucine-rich repeat-containing G-protein coupled receptor 5 (LGR5) enhances Wnt signaling activity by neutralizing RNF43. Non-canonical Wnt signaling pathways: In the PCP pathway, non-canonical Wnt ligands bind to the ROR/RYK-Fz receptor complex and recruit DVL. Next phosphorylation of VANGL activates the pathway. In calcium pathway, binding of non-canonical Wnt ligands to ROR/RYK-Fz recruits DVL and activated DVL binds to the small GTPase that further activates phospholipase C (PLC). Created with BioRender.com.
